OXSR1 (oxidative stress responsive kinase 1)
Homo sapiens, PhosphoSitePlus regulatory sites

Protein type: EC 2.7.11.1; KINASE; Kinase, protein; Protein kinase, STE; Protein kinase, Ser/Thr (non-receptor)
UniProt: O95747

Modified sites with a known effect (2):
- T185 phosphorylation: TRNKVRKtFVGTPCW | domain Pkinase | function: activity, induced; molecular association, regulation; enzymatic activity, induced | protein binding: CAB39 (induced) | note: Double knock in lacks its activity; cell volume control dependent  on  its kinase  activity; 2.5-fold increase in Kir2.1 channel activity when cotransfected compared to Kir2.1 alone | PMID 16083423; 17190791; 18270262; 22032326; 25389294; 29581290
- S325 phosphorylation: VRRVPGSsGRLHKTE | function: activity, induced; enzymatic activity, induced | process: signaling pathway regulation | note: Induces net ion influx and cell volume recovery during hypertonic stress;  WNK/SPAK/OSR pathway; 2.5-fold increase in Kir2.1 channel activity when cotransfected compared to Kir2.1 alone | PMID 18270262; 29581290; 36318922
